Pathway figure: Simulated network from genetic variant to disease constructed from the insulin signaling pathway from KEGG
Paper: MCC-SP: a powerful integration method for identification of causal pathways from genetic variants to complex disease. Yuchen Zhu, et al. BMC Genet. 2020;21:90. PMC7477886, F3
Possible Homo sapiens genes, matched automatically to the figure's text: FAS, FOXO1, GSK3B, PDK1, PDK2, INSR, TSC1, TSC2, BAD, RHEB, MTOR, EIF4E, GRB2, ELK1

Caption: The simulated network from genetic variant to disease constructed from the insulin signaling pathway from KEGG. The hypothesis is that the genetic variant can affect the disease through the gene expression on the multiple pathways. The genes and the direction are highlighted as the green box and the black arrow. The 23 edges included in the 4 effective pathways are highlighted in red
